OptFlux repository model iJK849: lysine biosynthesis
Organism: an organism that the file does not name
5 reactions.

1. dihydrodipicolinate synthase
   semiald + pyr -> dipico + 2 H2O  (cytosol)

2. dihydrodipicolinate reductase
   dipico + Nicotinamide adenine dinucleotide - reduced + H+ <-> tetpic + Nicotinamide adenine dinucleotide  (cytosol)

3. LL-diaminopimelate aminotransferase
   tetpic + glu + H2O <-> ll + oxoglut  (cytosol)

4. diaminopimelate epimerase
   ll <-> meso  (cytosol)

5. diaminopimelate decarboxylase
   meso -> lys + CO2  (cytosol)